Organism: Cucumis sativus (Cucumber)

Sub-pathway: malonyl-CoA from acetyl-CoA
Step 1 of 1: Acetyl-coenzyme A carboxylase carboxyl transferase subunit beta, chloroplastic, gene accD (CsCp049), UniProt Q2QD80, EC 2.1.3.15
  N(6)-carboxybiotinyl-L-lysyl-[protein] + acetyl-CoA = N(6)-biotinyl-L-lysyl-[protein] + malonyl-CoA [RHEA:54728]
  Cofactors: Zn(2+)
  Location: Plastid, chloroplast stroma
  Evidence for the pathway: by sequence model

Pathway: malonyl-CoA biosynthesis (lipid metabolism) in Cucumis sativus (Cucumber).
